Text mining of the figure suggests these Homo sapiens genes: CA1, TRAF2, TRAF6, PDK1, SGK1, JAK2, SIRT1, ATF4, STAT3, MTOR
Text mining of the figure suggests these Mus musculus genes: H2-S, Traf2, Traf6, Eif2a, Pdk1, Sgk1, Jak2, ras, Sirt1, Stat3, Mtor

Caption: The summary of key pathways regulated by H2S donors in the treatment of CVDs. From left to right: H2S suppresses the activation of PERK/eIF2α/ATF4 pathway and its subsequent effects on ER stress. Next, H2S induces the elevation of Keap-1 by preventing its ubiquitylation, thereby promoting activation of the Keap-1/Nrf-2 pathway and the corresponding antioxidative features. Furthermore, H2S suppresses activation of the TGF-β/Smad-2/3 pathway to initiate anti-inflammatory properties. Next, H2S inhibits activation of the NF-қB pathway by preventing the phosphorylation of p65 and IқB-α degradation, thereby promoting anti-inflammatory activities. Moreover, H2S attenuates the phosphorylation of p38, resulting in inhibition of the pathway and elevation of anti-apoptotic and anti-oxidative properties. Next, H2S donors inhibit the activation of β-adrenergic receptors and their downstream effects on the stimulation of cAMP and blood pressure elevation. Additionally, H2S activates TPRV4 and KATP channels to mediate angiogenesis and vasodilation, thus regulating blood pressure. By activating TPRV4, H2S also activates the AMPK/mTOR pathway, thereby reducing autophagy. Besides, H2S activates RTK resulting in the downstream activation of PLC/PKC/Ras/Raf/Mek/ERK pathway and the promotion of anti-apoptotic activities. Furthermore, H2S enhances VEGFR-2-mediated activation of the PI3K/AKT/FOXO-1 signaling pathways, resulting in the inhibition of autophagy and apoptotic activities. H2S further inhibits activation of the Wnt/β-catenin pathway, resulting in the suppression of pro-apoptotic and ROS activities. Moreover, H2S inhibits the JAK-2/STAT-3 pathway, resulting in anti-inflammatory, anti-apoptotic activities, and suppression of ER stress. Abbreviations: H2S: Hydrogen sulfide; CVDs: Cardiovascular diseases; PERK: Protein kinase RNA-like endoplasmic reticulum kinase; eIF2α: Eukaryotic initiation factor 2 alpha; ATF-4; activating transcription factor 4; Keap-1: Kelch-like ECH associated protein 1; Ub: Ubiquitin protein; Nrf-2: Nuclear factor erythroid 2-related factor 2; TGF-β: Transforming growth factor beta; Smad: Small mothers against decapentaplegic homologs; TNF-α: Tumor necrosis factor alpha; TNFR: Tumor necrosis factor receptor; TRAF2/6: TNF-receptor associated factor 2/6; IKKs: Kinase of kappa B inhibitors; NF-қB: Nuclear factor kappa B; MAPK: Mitogen activated protein kinase; β-AR: Beta-adrenergic receptors; cAMP: Cyclic adenosine monophosphate; AMPK: AMP-activated protein kinase; CaMK: Calcium/calmodulin-dependent kinase; PLC: Phospholipase C; PKC: Protein kinase C; Raf: Rapidly accelerated fibrosarcoma; eNOS: Endothelial nitric oxide synthase; ERK1/2: Extracellular signal-regulated kinase-1/2; VEGFR-2: Vascular endothelial growth factor receptor-2; PI3K: Phosphoinositide 3-kinase; PDK1: Pyruvate dehydrogenase kinase 1; SGK1: Serum and glucocorticoid-regulated kinase 1; AKT: Protein kinase B; Wnt: Wingless int-1 protein; GSK3-β: Glycogen synthase kinase-3 beta; β-catenin: Beta catenin; mTOR: Mammalian target of rapamycin; FOXO-1: Forkhead box O1; JAK-2/STAT-3: Janus kinase 2/signal transducer and activator of transcription-3.
Paper: The Potential of Hydrogen Sulfide Donors in Treating Cardiovascular Diseases. Yi-Zhen Wang, et al. Int J Mol Sci. 2021 Feb;22(4):2194. PMC7927090, F2
Pathway figure: Summary of key pathways regulated by H2S donors in the treatment of CVDs
